A pathway in Mus musculus.

How the pathway is wired:
- (Ubc, Ubb) -> (Hist1h2an (H2ac22), H2afz (H2az1), H2afx (H2ax))
- (Ubc, Ubb) -> AMP Ubiquitin/E1 Complex (with (Ube2b, Ube2d3, Ube2d2a, Ube2d1))
- AMP Ubiquitin/E1 Complex -> Ubiquitin/E2 Complex
- Ubiquitin/E2 Complex -> Ubiquitin/Protein (also taking part, side not shown in the drawing: ATP; with E3/Protein, (Uba1, Uba7))
- Ubiquitin/Protein -> Proteasome 26 S (PA700) (ATP dependent) (Psmd12, Psmd9, Psmc5, Psmd7, Psmd11, Psmc3, Psmd10, Psmd3, Psmd13, Psmd6, Psmc1, Psmd5, Psmc6, Psmc4, Psmd4, Gm21972, Psmc2, Psmd2, Psmd8)
- Proteasome 26 S (PA700) (ATP dependent) (Psmd12, Psmd9, Psmc5, Psmd7, Psmd11, Psmc3, Psmd10, Psmd3, Psmd13, Psmd6, Psmc1, Psmd5, Psmc6, Psmc4, Psmd4, Gm21972, Psmc2, Psmd2, Psmd8) -> Ubiquitin (promoted by (Uchl4, Uchl1); dashed line)
- Oxidatively Damaged Cytosolic Proteins -> Beta subunits; Proteasome 20S Catalytic Core (p45); Alpha subunits (Psma2, Psmb1, Psma5, Psmb4, Psmb2, Psma3, Psma7, Psma1, Psmb6, Psma6, Psmb5, Psma4, Psmb7, Psmb3) (dashed line)
- Beta subunits; Proteasome 20S Catalytic Core (p45); Alpha subunits (Psma2, Psmb1, Psma5, Psmb4, Psmb2, Psma3, Psma7, Psma1, Psmb6, Psma6, Psmb5, Psma4, Psmb7, Psmb3) <-> Psmb8
- Beta subunits; Proteasome 20S Catalytic Core (p45); Alpha subunits (Psma2, Psmb1, Psma5, Psmb4, Psmb2, Psma3, Psma7, Psma1, Psmb6, Psma6, Psmb5, Psma4, Psmb7, Psmb3) <-> Psmb9
- Beta subunits; Proteasome 20S Catalytic Core (p45); Alpha subunits (Psma2, Psmb1, Psma5, Psmb4, Psmb2, Psma3, Psma7, Psma1, Psmb6, Psma6, Psmb5, Psma4, Psmb7, Psmb3) <-> Psmb10
- Beta subunits; Proteasome 20S Catalytic Core (p45); Alpha subunits (Psma2, Psmb1, Psma5, Psmb4, Psmb2, Psma3, Psma7, Psma1, Psmb6, Psma6, Psmb5, Psma4, Psmb7, Psmb3) -> Degrades only Peptides (dashed line)
- Degrades only Peptides -> Presentation by MHC class 1 (H2-Q10, HLA-H, HLA-J) (dashed line)
- Nedd4 -> E3/Protein (with Proteins to be Degraded)
- Ifng -> Activators of 20S Complex (Psme1, Psme3, Psme2) (dashed line)
- Ifng -> (Psmb10, Psmb8, Psmb9) (dashed line)
- Activators of 20S Complex (Psme1, Psme3, Psme2) -> Beta subunits; Proteasome 20S Catalytic Core (p45); Alpha subunits (Psma2, Psmb1, Psma5, Psmb4, Psmb2, Psma3, Psma7, Psma1, Psmb6, Psma6, Psmb5, Psma4, Psmb7, Psmb3)
- Psmc5 -> Unfolds and Degrades Intact Proteins (dashed line)
- Unfolds and Degrades Intact Proteins -> Presentation by MHC class 1 (H2-Q10, HLA-H, HLA-J) (dashed line)

Also drawn, without a connecting line: Lid subunits (Rpn1, Rpn2)

Members (57): Psmb10, Ubc, H2ac22, Uchl4, Psma2, H2-Q10, Psme1, Psmb1, Psma5, Psmd12, Psmd9, Psmc5, Ube2b, Psmb8, Psmd7, Psmb4, Ube2d3, Psmd11, Uba1, Rpn1, Psmc3, H2az1, Psmb2, Psmb9, Ifng, Psma3, Uchl1, Psmd10, Psmd3, Psmd13, Ube2d2a, Rpn2, H2ax, Psmd6, Psma7, Psma1, Uba7, Psmb6, Psma6, Psmb5, Psme3, Psmc1, Psmd5, Ube2d1, Nedd4, Psmc6, Psmc4, Psmd4, Ubb, Psma4, Psme2, Psmb7, Gm21972, Psmc2, Psmb3, Psmd2, Psmd8

Compounds: ATP

This is the pathway: Proteasome degradation
Mus musculus pathway, WikiPathways WP519
This pathway was inferred from Homo sapiens pathway WP183 (r95110)] with a 89.0% conversion rate.
Classified as: ubiquitin/proteasome degradation pathway

Degradation by proteasomes is part of the mechanism by which cells regulate the concentration of proteins and degrade misfolded proteins. Proteasomes are protein complexes which degrade unneeded or damaged proteins by proteolysis, a chemical reaction that breaks peptide bonds. Proteins are tagged for degradation by proteasomes by the addition of ubiquitin, by ubiquitin ligases.
Description adapted from Wikipedia.

Diagram labels: p45 ATPase Subunit; Deubiquitinates proteins
References:
- Lasker K et al. (2012) Molecular architecture of the 26S proteasome holocomplex determined by an integrative approach. Proc Natl Acad Sci U S A. PMID 22307589
- Hershko A et al. (2000) Basic Medical Research Award. The ubiquitin system. Nat Med. PMID 11017125